EC 1.14.13.249: 3-amino-4-hydroxybenzoate 2-monooxygenase (BRENDA)
Synonyms: creL, ptmB3, ptnB3
MetaCyc pathways: cremeomycin biosynthesis; platensimycin biosynthesis

Protein in Streptomyces platensis: PtmB3 (D8L2V9), PtnB3 (E2CYT2) [Smanski 2011, Dong 2018]
Natural substrates and products in Streptomyces platensis: 3-amino-4-hydroxybenzoate + NADPH + H+ + O2 -> 3-amino-2,4-dihydroxybenzoate + NADP+ + H2O [Smanski 2011]
Function in Streptomyces platensis: physiological function (enzyme is involved in the biosynthesis of platencin) [Smanski 2011]; physiological function (enzyme is involved in the biosynthesis of platensimycin) [Smanski 2011]; physiological function (enzyme is involved in biosynthesis of antibacterial natural product thioplatencin) [Dong 2018]; physiological function (enzyme is involved in biosynthesis of antibacterial natural product thioplatensimycin) [Dong 2018]
Names used in Streptomyces platensis: ptmB3 [Smanski 2011, Dong 2018]; ptnB3 [Smanski 2011, Dong 2018]

Protein in Streptomyces cremeus: creL (A0A0K2JKU1) [Waldman 2015, Sugai 2016]
Natural substrates and products in Streptomyces cremeus: 3-amino-4-hydroxybenzoate + NADPH + H+ + O2 -> 3-amino-2,4-dihydroxybenzoate + NADP+ + H2O [Waldman 2015, Sugai 2016]
Substrates and products in Streptomyces cremeus: no substrate: 3-amino-4-methoxybenzoic acid [Waldman 2015]; 3-amino-4-methoxybenzoate + NADPH + H+ + O2 -> 3-amino-2-hydroxy-4-methoxybenzoate + NADP+ + H2O [Sugai 2016]
Cofactors in Streptomyces cremeus: FAD [Waldman 2015]
Function in Streptomyces cremeus: physiological function (enzyme is part of the gene cluster that produces the o-diazoquinone natural product cremeomycin, involved in 3-amino-4-hydroxybenzoic acid synthesis and tailoring. During biosynthesis, hydroxylation precedes O-methylation in the transformation of 3-amino-4-hydroxybenzoate to 3-amino-2-hydroxy-4-methoxybenzoic acid) [Waldman 2015]
Cloning in Streptomyces cremeus: expression in Streptomyces lividans [Waldman 2015]
Names used in Streptomyces cremeus: creL [Waldman 2015]

References:
[Smanski 2011] Smanski, M.; Yu, Z.; Casper, J.; Lin, S.; Peterson, R.; Chen, Y.; Wendt-Pienkowski, E.; Rajski, S.; Shen, B. Dedicated ent-kaurene and ent-atiserene synthases for platensimycin and platencin biosynthesis (2011), Proc. Natl. Acad. Sci. USA, 108, 13498-13503 .
[Waldman 2015] Waldman, A.; Pechersky, Y.; Wang, P.; Wang, J.; Balskus, E. The cremeomycin biosynthetic gene cluster encodes a pathway for diazo formation (2015), ChemBioChem, 16, 2172-2175 .
[Sugai 2016] Sugai, Y.; Katsuyama, Y.; Ohnishi, Y. A nitrous acid biosynthetic pathway for diazo group formation in bacteria (2016), Nat. Chem. Biol., 12, 73-75 .
[Dong 2018] Dong, L.; Rudolf, J.; Kang, D.; Wang, N.; He, C.; Deng, Y.; Huang, Y.; Houk, K.; Duan, Y.; Shen, B. Biosynthesis of thiocarboxylic acid-containing natural products (2018), Nat. Commun., 9, 2362 .